ELO3 (SGD:S000004364)
Organism: Saccharomyces cerevisiae S288C
Type: Gene Ontology causal activity model

Annotated activities:
- ELO3 has fatty acid elongase activity [PMID 12684876]
- ELO3 acts in fatty acid biosynthetic process [PMID 9211877]
- ELO3 acts in post-Golgi vesicle-mediated transport [PMID 9832547]
- ELO3 acts in very long-chain fatty acid biosynthetic process [PMID 23325927]
- ELO3 acts in fatty acid elongation [PMID 9211877]
- ELO3 acts in sphingolipid biosynthetic process [PMID 9211877]
- ELO3 acts in late endosome to vacuole transport via multivesicular body sorting pathway [PMID 23325927]
Other statements:
- ELO3 (located in endoplasmic reticulum) [PMID 12087109]